Organism: Homo sapiens
Source: UniProt family, family

Members (2):
- ATP6AP1, ATP6AP1L

Category: Vacuolar ATPase subunit S1